Curated chemical-gene interactions, Comparative Toxicogenomics Database
Organism: organism not stated

The compound binds to protein:
- MPO (PMID 8132563)

Compound: Aminosalicylic Acid (MeSH D010131)
